long-chain fatty acid activation (MetaCyc pathway; reactions matched in BKMS-react)

- 4-coumarate-CoA ligase (EC 6.2.1.12) [Arabidopsis thaliana 4CL1, 4CL2, 4CL3, 4CL4, 4CLL1, 4CLL2, 4CLL3, 4CLL6, 4CLL8]; long-chain-fatty-acid-CoA ligase (EC 6.2.1.3) [Homo sapiens ACSBG1, ACSBG2, ACSL1, ACSL3, ACSL4, ACSL5, ACSL6, SLC27A1, SLC27A2, SLC27A3, SLC27A4, SLC27A5; Mus musculus Acsbg1, Acsbg2, Acsl1, Acsl3, Acsl4, Acsl5, Acsl6, Slc27a1, Slc27a2, Slc27a3, Slc27a4, Slc27a5; Saccharomyces cerevisiae S288C FAA1, FAA2, FAA3, FAA4; Escherichia coli K-12 fadD; Arabidopsis thaliana LACS1, LACS2, LACS3, LACS4, LACS5, LACS6, LACS7, LACS8, LACS9; Bacillus subtilis subsp. subtilis str. 168 lcfA, lcfB]; phenylacetate-CoA ligase (EC 6.2.1.30) [Escherichia coli K-12 paaK]; OPC-8:CoA ligase (EC 6.2.1.B3); firefly luciferase (EC 1.13.12.7): ATP + a long-chain fatty acid + CoA = AMP + diphosphate + a long-chain fatty acyl-CoA
   note: general reaction; natural substrates
   ids: KEGG R00390,R01280; MetaCyc RXN-16380,RXN-7904,RXN-9623; SABIO-RK 10953,1496; BRENDA BR82,BS287
Gene names in square brackets are Swiss-Prot proteins with that EC number.